# sentrin-specific protease 5
KEGG ortholog K08594
Symbol: SENP5
EC: 3.4.22.68

Functional classification
* KEGG Orthology (KO) > Brite Hierarchies > Protein families: metabolism > Peptidases and inhibitors
* KEGG Orthology (KO) > Brite Hierarchies > Protein families: genetic information processing > Ubiquitin system
* Enzymes > 3. Hydrolases > 3.4  Acting on peptide bonds (peptidases) > 3.4.22  Cysteine endopeptidases > 3.4.22.68  Ulp1 peptidase
* Peptidases and inhibitors > Cysteine peptidases > Family C48: Ulp1 endopeptidase family
* Ubiquitin system > Deubiquitinating enzyme (DUB) > UBL-specific proteases (ULPs)

Genes in model organisms
* Homo sapiens (human): SENP5
* Mus musculus (house mouse): Senp5
* Rattus norvegicus (rat): Senp5, Senp5l1
* Danio rerio (zebrafish): senp5

References
* Di Bacco A et al. The SUMO-specific protease SENP5 is required for cell division. Mol Cell Biol 26:4489-98 (2006) PMID:16738315
